Reaction: 1-octadec-9-enoyl-sn-glycerol 3-phosphate (MNXM145555) + Triacylglycerol (16:0/18:1(9Z)/18:1(9Z)) (MNXM728557) = 1,2-Diacyl-sn-glycerol (1-hexadecanoyl,2-(9Z)-octadecenoyl, 16:0/18:1(9Z)) (MNXM145574) + 1,2-di-(9Z)-octadecenoyl-sn-glycerol 3-phosphate (MNXM145676)
Not balanced or not checked.

The same reaction in each source database:
- ModelSEED: 1,2-Diacyl-sn-glycerol (1-hexadecanoyl,2-(9Z)-octadecenoyl, 16:0/18:1(9Z)) + 1,2-di-(9Z)-octadecenoyl-sn-glycerol 3-phosphate = 1-octadec-9-enoyl-sn-glycerol 3-phosphate + Triacylglycerol (16:0/18:1(9Z)/18:1(9Z))

Names: phospholipid: diacylglycerol acyltransferase (18:1(9Z)); R_PLDAGAT1601819Z1819Z4

Source identifiers: ModelSEED rxn35038
MetaNetX MNXR180797
